Possible Homo sapiens genes, matched automatically to the figure's text: PIK3R6, PIK3CA, PIK3R5, ROCK2, PIK3CD, PIK3R4, ROCK1, PIK3R3, PIK3CB, PIK3CG

Caption: A schematic graphic model of the topotaxis in invasive and non-invasive cells. The directionality of topotactic migration depends on differential conformity of cellular membrane to local topographic structure. The degree of conformity depends on the cell rigidity, which in turn is controlled by the interplay between two ECM activated signaling pathways: PI3K-Akt increasing the degree of conformity and matrix penetration and ROCK-MLCK decreasing the degree of conformity. The balance between the activities of these pathways can be determined by the local ECM signaling input or genetic changes affecting these pathways, and can be modulated by pharmacological perturbations. The relatively higher activity of the PI3K-Akt pathway in the invasive melanoma cells (a) can lead to differential penetration of the matrix and lead to a higher matrix contact in the sparser vs. denser matrix zones, generating bias for migration from the denser to sparser matrix density. In the other hand, at high enough ECM signaling inputs, the relatively higher activity of the ROCK-MLCK pathway in noninvasive melanoma cells limits cell penetration into the matrix, leading to haptotactic migration up the density gradient (b).
Paper: Directed migration of cancer cells by the graded texture of the underlying matrix. JinSeok Park, et al. Nat Mater. 2016 Jul;15(7):792-801. PMC5517090, F6
Pathway figure: Schematic graphic model of the topotaxis in invasive and non-invasive cells
